cyanide detoxification II

Source: MetaCyc pathway diagram

Identifier: PWY-7142

Processes:
1. hydrogen cyanide + H2O => formamide
   catalysed by: cyanide hydratase
2. formamide + H2O => formate + ammonium
   catalysed by: formamidase
